Possible Homo sapiens genes, matched automatically to the figure's text: KLHL27, DHDDS, SRD5A3

Caption: De novo biosynthesis of dolichol phosphate in human. Polyisoprenoids are generated by the condensation of isopentenyl pyrophosphate (IPP) and dimethylallyl pyrophosphate (DMAPP), the 5-carbon building blocks of all isoprenoids. The mevalonate pathway is responsible for the synthesis of IPP and DMAPP. The first step dedicated to dolichol biosynthesis is the elongation of farnesyl pyrophosphate by the dehydrodolichyl diphosphate synthase (DHDDS) . This cis-prenyl transferase uses IPP as substrates to produce polyprenol pyrophosphate. It is believe that this polyprenol pyrophosphate is then dephosphorylated into polyprenol before its reduction by SRD5A5. Finally, the dolichol kinase (DOLK) transfers a phosphate from CTP to dolichol
Paper: From glycosylation disorders to dolichol biosynthesis defects: a new class of metabolic diseases. Vincent Cantagrel, et al. J Inherit Metab Dis. 2011 Aug;34(4):859-867. PMC3137772, F2
Pathway figure: De novo biosynthesis of dolichol phosphate in human
